histidylphenylalanine
Homo sapiens, Comparative Toxicogenomics Database, MeSH C022144

Effects on cell and tissue processes:
- [[Polystyrenes results in increased abundance of Microplastics] which affects metabolic process] which results in decreased abundance of histidylphenylalanine, in Liver, Epithelial Cells, Cell Line, Transformed (PMID 38065500)
